Reaction: Hexacyanoferrate(III) + Thiosulfate <-> Hexacyanoferrate(II) + Tetrathionate (SABIO-RK)

Allochromatium vinosum: thiosulfate dehydrogenase (EC 1.8.2.2), tsdA (D3RVD4). Source: Thiosulfate dehydrogenase: a widespread unusual acidophilic c-type cytochrome (PMID 22779704).
  - Hexacyanoferrate(III) + Thiosulfate => Tetrathionate + Hexacyanoferrate(II); rate law Hill Cooperativity; recombinant; pH 4.25, 25 °C; Vmax 0.5 mol s^-1 g^-1, concentration(Thiosulfate) 0 to 0.008 M, concentration(Hexacyanoferrate(III)) 0.001 M, kcat 1.4e+04 s^-1, S_half(Thiosulfate) 0.0011 M
  - Thiosulfate + Hexacyanoferrate(III) => Tetrathionate + Hexacyanoferrate(II)